Reaction: 1-Acyl-sn-glycero-3-phosphoethanolamine (18:1(11Z)) (MNXM145879) + H2O (WATER) = octadecenoate (MNXM65309) + sn-glycero-3-phosphoethanolamine (MNXM734941)
Not balanced or not checked.
Compounds:
- 1-Acyl-sn-glycero-3-phosphoethanolamine (18:1(11Z)) (MNXM145879; biggM:1agpe18111Z)
- H2O (WATER; mnx:WATER), H2O, charge 0, SMILES [H]O[H]
- octadecenoate (MNXM65309; chebi:78049), CO2*, charge -1, SMILES [*]C(=O)[O-]
- sn-glycero-3-phosphoethanolamine (MNXM734941; chebi:143890), C5H14NO6P, charge 0, SMILES [NH3+]CCOP(=O)([O-])OC[C@H](O)CO

The same reaction in each source database:
- ModelSEED: H2O + 1-Acyl-sn-glycero-3-phosphoethanolamine (18:1(11Z)) = H+ + Glycerophosphoethanolamine + octadecenoate

Names: lysophospholipase (18:1(11Z)); R_LPLPS1AGPE18111Z

Source identifiers: ModelSEED rxn35166
MetaNetX MNXR180867
